# Dsl1p complex
Organism: Saccharomyces cerevisiae S288C
Source: CYC2008 curated catalogue

Subunits:
DSL1
SEC20
SEC39
TIP20
UFE1
USE1

Method: Affinity Capture-Western
References: PMID 15958492